Relations of Homo sapiens ASAH2B in Comparative Toxicogenomics Database, through Pathway Commons
This database curates links between chemicals and genes. Its gene-to-gene pairs are inferred by rule, often only because both genes are linked to the same chemical, so the cited papers may not show a direct effect.

ASAH2B has its expression controlled by NOG [PMID 27188386].
ASAH2B is affected by aflatoxin B1 [PMID 27153756]; benzo[a]pyrene [PMID 27901495]; benzo[a]pyrene diol epoxide I [PMID 26238291]; cisplatin [PMID 27392435]; dimethyl sulfoxide [PMID 24834073]; dorsomorphin [PMID 27188386]; doxorubicin [PMID 29803840]; entinostat [PMID 27188386]; paracetamol [PMID 25704631]; torcetrapib [PMID 23228038]; tris(2-butoxyethyl) phosphate [PMID 29024780]; valproic acid [PMID 23179753, 24383497, 26272509, 27188386, 29154799].